MNXR166126: alpha-galactosidase

Reaction: a beta-D-Gal-(1->4)-beta-D-Glc-(1<->1)-Cer(d18:1(4E)) + D-galactose = a globoside Gb3Cer (d18:1(4E)) + H2O
Not balanced or not checked.
Compounds:
- a beta-D-Gal-(1->4)-beta-D-Glc-(1<->1)-Cer(d18:1(4E)) (MNXM1108011; chebi:17950), C31H56NO13*, charge 0, SMILES [*]C(=O)N[C@@H](CO[C@@H]1O[C@H](CO)[C@@H](O[C@@H]2O[C@H](CO)[C@H](O)[C@H](O)[C@H]2O)[C@H](O)[C@H]1O)[C@H](O)/C=C/CCCCCCCCCCCCC
- D-galactose (MNXM1108176; chebi:4139), C6H12O6, charge 0, SMILES OC[C@H]1OC(O)[C@H](O)[C@@H](O)[C@H]1O
- a globoside Gb3Cer (d18:1(4E)) (MNXM1371196; chebi:18313), C37H66NO18*, charge 0, SMILES [*]C(=O)N[C@@H](CO[C@@H]1O[C@H](CO)[C@@H](O[C@@H]2O[C@H](CO)[C@H](O[C@H]3O[C@H](CO)[C@H](O)[C@H](O)[C@H]3O)[C@H](O)[C@H]2O)[C@H](O)[C@H]1O)[C@H](O)/C=C/CCCCCCCCCCCCC
- H2O (WATER; mnx:WATER), H2O, charge 0, SMILES [H]O[H]
EC numbers: 3.2.1.22 (alpha-galactosidase)

The same reaction in each source database:
- Rhea 21112: a globoside Gb3Cer (d18:1(4E)) + H2O = a beta-D-Gal-(1->4)-beta-D-Glc-(1<->1)-Cer(d18:1(4E)) + D-galactose
